MNXR101194: Lysophospholipase L2 (2-acylglycerophosphoglycerol, n-C16:1)

Reaction: sn-glycero-3-phospho-(1'-rac-glycerol) (MNXM1106891) + (9Z)-hexadecenoate (MNXM1107900) = 2-Acyl-sn-glycero-3-phosphoglycerol (n-C16:1) (MNXM3453) + H2O (WATER)
Not balanced or not checked.
Compounds:
- sn-glycero-3-phospho-(1'-rac-glycerol) (MNXM1106891; chebi:84515), C6H14O8P, charge -1, SMILES O=P([O-])(OCC(O)CO)OC[C@H](O)CO
- (9Z)-hexadecenoate (MNXM1107900; chebi:32372), C16H29O2, charge -1, SMILES CCCCCC/C=C\CCCCCCCC(=O)[O-]
- 2-Acyl-sn-glycero-3-phosphoglycerol (n-C16:1) (MNXM3453; biggM:2agpg161)
- H2O (WATER; mnx:WATER), H2O, charge 0, SMILES [H]O[H]

The same reaction in each source database:
- BiGG LPLIPAL2G161 (Lysophospholipase L2 (2-acylglycerophosphoglycerol, n-C16:1)): Glycerophosphoglycerol + H+ + Hexadecenoate (n-C16:1) = 2-Acyl-sn-glycero-3-phosphoglycerol (n-C16:1) + H2O H2O
